MNXR204921: reaction in the MetaNetX namespace

Reaction: N-acetylneuraminosyl-D-galactosyl-N-acetyl-D-galactosaminyl-(N-acetylneuraminosyl)-D-galactosyl-D-glucosylceramide dianion [side 1] = N-acetylneuraminosyl-D-galactosyl-N-acetyl-D-galactosaminyl-(N-acetylneuraminosyl)-D-galactosyl-D-glucosylceramide dianion [side 2]
Mass and charge balanced. Transport between compartments.
Compounds:
- N-acetylneuraminosyl-D-galactosyl-N-acetyl-D-galactosaminyl-(N-acetylneuraminosyl)-D-galactosyl-D-glucosylceramide dianion (MNXM1563985; vmhM:gd1a_hs), C67H111N4O39*, charge -2, SMILES [*]C(=O)N[C@@H](CO[C@@H]1O[C@H](CO)[C@@H](O[C@@H]2O[C@H](CO)[C@H](O[C@@H]3O[C@H](CO)[C@H](O)[C@H](O[C@@H]4O[C@H](CO)[C@H](O)[C@H](O[C@]5(C(=O)[O-])C[C@H](O)[C@@H](NC(C)=O)C([C@H](O)[C@H](O)CO)O5)[C@H]4O)[C@H]3NC(C)=O)[C@H](O[C@]3(C(=O)[O-])C[C@H](O)[C@@H](NC(C)=O)C([C@H](O)[C@H](O)CO)O3)[C@H]2O)[C@H](O)[C@H]1O)[C@H](O)/C=C/CCCCCCCCCCCCC

The same reaction in each source database:
- VMH GD1Atg: N-acetylneuraminosyl-D-galactosyl-N-acetyl-D-galactosaminyl-(N-acetylneuraminosyl)-D-galactosyl-D-glucosylceramide dianion [Golgi] => N-acetylneuraminosyl-D-galactosyl-N-acetyl-D-galactosaminyl-(N-acetylneuraminosyl)-D-galactosyl-D-glucosylceramide dianion [cytosol]
- VMH GD1Atn: N-acetylneuraminosyl-D-galactosyl-N-acetyl-D-galactosaminyl-(N-acetylneuraminosyl)-D-galactosyl-D-glucosylceramide dianion [cytosol] => N-acetylneuraminosyl-D-galactosyl-N-acetyl-D-galactosaminyl-(N-acetylneuraminosyl)-D-galactosyl-D-glucosylceramide dianion [nucleus]
